An enzyme

Reaction
- 3'-phosphoadenylyl sulfate + 5alpha-cholan-3alpha,7alpha,12alpha,24-tetrol = adenosine 3',5'-bisphosphate + 5alpha-cholan-3alpha,7alpha,12alpha-triol 24-sulfate

Reactions in KEGG
- 3'-Phosphoadenylyl sulfate + Petromyzonol <=> Adenosine 3',5'-bisphosphate + Petromyzonol 24-sulfate (R07797)

Substrates
- 3'-phosphoadenylyl sulfate; 5alpha-cholan-3alpha,7alpha,12alpha,24-tetrol

Products
- adenosine 3',5'-bisphosphate; 5alpha-cholan-3alpha,7alpha,12alpha-triol 24-sulfate

Name of this enzyme: petromyzonol sulfotransferase
EC 2.8.2.31
Class: Transferases > Transferring sulfur-containing groups > Sulfotransferases
Systematic name: 3'-phosphoadenylyl-sulfate:5alpha-cholan-3alpha,7alpha,12alpha,24-tetrol sulfonotransferase
Also called: PZ-SULT; 3'-phosphoadenylyl-sulfate:5alpha-cholan-3alpha,7alpha,12alpha,24-tetrol sulfotransferase

Comment
- The enzyme from the lamprey Petromyzon marinus can also use the corresponding 3-ketone as a substrate. It is stereoselective (5alpha-cholane) and regioselective, exhibiting a preference for an hydroxy group at C-24. The enzyme is inactive when allocholic acid, which has a carboxy group at C-24, is used as a substrate.

History
- EC 2.8.2.31 created 2004

References
- Venkatachalam KV et al. Isolation, partial purification, and characterization of a novel petromyzonol sulfotransferase from Petromyzon marinus (lamprey) larval liver. J Lipid Res 45:486-95 (2004) PMID:14657197
